Reaction: Phosphate + 5'-O-Methyladenosine <-> Adenine + 5'-O-Methylribose 1-phosphate (SABIO-RK)
MetaNetX Reaction: MNXR131664

Homo sapiens: S-methyl-5'-thioadenosine phosphorylase (EC 2.4.2.28), MTAP (Q13126). Source: Purification and characterization of 5'-deoxy-5'-methylthioadenosine (MTA) phosphorylase from human liver (PMID 1903946).
  - Phosphate + 5'-O-Methyladenosine => 5'-O-Methylribose 1-phosphate + Adenine; tissue liver; pH 7.4, 37 °C; Km(5'-O-Methyladenosine) 5.5e-06 ± 5e-07 M